Metformin
Bos taurus, Comparative Toxicogenomics Database, MeSH D008687

Interactions in context:
- Metformin inhibits the reaction [INS protein results in decreased uptake of 2-(N-(7-nitrobenz-2-oxa-1,3-diazol-4-yl)amino)-2-deoxyglucose] (PMID 30928401)
